Organism: Drosophila grimshawi (Hawaiian fruit fly) (Idiomyia grimshawi)

Member: Cytoplasmic tRNA 2-thiolation protein 2, gene GH10624, UniProt B4JCV8
  Location: Cytoplasm
  Function: Plays a central role in 2-thiolation of mcm(5)S(2)U at tRNA wobble positions of tRNA(Lys), tRNA(Glu) and tRNA(Gln). May act by forming a heterodimer with NCS6/CTU1 that ligates sulfur from thiocarboxylated URM1 onto the uridine of tRNAs at wobble position.
  Evidence for the pathway: by sequence model
Member: Cytoplasmic tRNA 2-thiolation protein 1, gene GH20281, UniProt B4J5B3, EC 2.7.7.-
  Location: Cytoplasm
  Function: Plays a central role in 2-thiolation of mcm(5)S(2)U at tRNA wobble positions of tRNA(Lys), tRNA(Glu) and tRNA(Gln). Directly binds tRNAs and probably acts by catalyzing adenylation of tRNAs, an intermediate required for 2-thiolation. It is unclear whether it acts as a sulfurtransferase that transfers sulfur from thiocarboxylated URM1 onto the uridine of tRNAs at wobble position.
  Evidence for the pathway: by sequence model
Member: Adenylyltransferase and sulfurtransferase MOCS3, gene Uba4, UniProt B4JBC4, EC 2.7.7.80, 2.8.1.11
  [molybdopterin-synthase sulfur-carrier protein]-C-terminal Gly-Gly + ATP + H(+) = [molybdopterin-synthase sulfur-carrier protein]-C-terminal Gly-Gly-AMP + diphosphate [RHEA:43616]
  [molybdopterin-synthase sulfur-carrier protein]-C-terminal Gly-Gly-AMP + S-sulfanyl-L-cysteinyl-[cysteine desulfurase] + AH2 = [molybdopterin-synthase sulfur-carrier protein]-C-terminal-Gly-aminoethanethioate + L-cysteinyl-[cysteine desulfurase] + A + AMP + 2 H(+) [RHEA:48612]
  Cofactors: Zn(2+)
  Location: Cytoplasm, cytosol
  Evidence for the pathway: by sequence model
Member: Ubiquitin-related modifier 1 homolog, gene Urm1, UniProt B4J272
  Location: Cytoplasm
  Function: Acts as a sulfur carrier required for 2-thiolation of mcm(5)S(2)U at tRNA wobble positions of cytosolic tRNA(Lys), tRNA(Glu) and tRNA(Gln). Serves as sulfur donor in tRNA 2-thiolation reaction by being thiocarboxylated (-COSH) at its C-terminus by MOCS3. The sulfur is then transferred to tRNA to form 2-thiolation of mcm(5)S(2)U. Also acts as a ubiquitin-like protein (UBL) that is covalently conjugated via an isopeptide bond to lysine residues of target proteins such as Prx2/Jafrac1, Ciao1, Eip71CD and GILT1. The thiocarboxylated form serves as substrate for conjugation and oxidative stress specifically induces the formation of UBL-protein conjugates.
  Evidence for the pathway: by sequence model

Pathway: 5-methoxycarbonylmethyl-2-thiouridine-tRNA biosynthesis (trna modification) in Drosophila grimshawi (Hawaiian fruit fly) (Idiomyia grimshawi).
